A KEGG ortholog group

Functional classification:
KEGG Orthology (KO) > Brite Hierarchies > Protein families: signaling and cellular processes > Transporters
Transporters > Other transporters > Electrochemical potential-driven transporters

Name of this ortholog: tyrosine permease
KEGG ortholog K03318
Symbol: tutB

Cross-references:
COG: COG0814
TC: 2.A.42.1.4

References:
Katayama T et al. Functional analysis of the Erwinia herbicola tutB gene and its product. J Bacteriol 184:3135-41 (2002) PMID:12003958
